A KEGG ortholog group

[Diseases]
  Autosomal dominant tubulointerstitial kidney disease (H00541)
  Familial juvenile hyperuricemic nephropathy (H02011)
  Medullary cystic kidney disease (H02012)

[Functional classification]
  KEGG Orthology (KO) > Brite Hierarchies > Protein families: signaling and cellular processes > Exosome
  KEGG Orthology (KO) > Brite Hierarchies > Protein families: signaling and cellular processes > Glycosylphosphatidylinositol (GPI)-anchored proteins
  Exosome > Exosomal proteins > Exosomal proteins of other body fluids (saliva and urine)
  Glycosylphosphatidylinositol (GPI)-anchored proteins > Others

This ortholog is uromodulin.
KEGG ortholog K18274
Symbol: UMOD

[Genes in model organisms]
  Homo sapiens (human): UMOD
  Mus musculus (house mouse): Umod
  Rattus norvegicus (rat): Umod

[References]
  Schmid M et al. Uromodulin facilitates neutrophil migration across renal epithelial monolayers. Cell Physiol Biochem 26:311-8 (2010) doi:10.1159/000320554
